cell division cycle 2-like
KEGG ortholog K08818
Symbol: CDC2L
EC: 2.7.11.22

[Functional classification]
KEGG Orthology (KO) > Brite Hierarchies > Protein families: metabolism > Protein kinases
KEGG Orthology (KO) > Brite Hierarchies > Protein families: genetic information processing > Spliceosome
Enzymes > 2. Transferases > 2.7  Transferring phosphorus-containing groups > 2.7.11  Protein-serine/threonine kinases > 2.7.11.22  cyclin-dependent kinase
Protein kinases > Serine/threonine kinases: CMGC group > CDK family
Spliceosome > Complex A > Other components > Complex A specific factors

[Genes in model organisms]
Homo sapiens (human): CDK11A, CDK11B
Mus musculus (house mouse): Cdk11b
Drosophila melanogaster (fruit fly): Pitslre
Caenorhabditis elegans (nematode): cdk-11.1, cdk-11.2
Arabidopsis thaliana (thale cress): AT1G67580, AT5G63370
Rattus norvegicus (rat): Cdk11b, Cdk11bl1
Danio rerio (zebrafish): cdk11b
Schizosaccharomyces pombe (fission yeast): cdk11
Oryza sativa japonica (Japanese rice): 107275459, 107275517, 107276272, 107276714, 107277714, 107278275, 107279134, 112936655, 112937317, CDKG-1, CDKG-2, 4341922, 4348129, 4348132, CDKF-2, 9269042

[References]
Chen S et al. The C-terminal kinase domain of the p34cdc2-related PITSLRE protein kinase (p110C) associates with p21-activated kinase 1 and inhibits its activity during anoikis. J Biol Chem 278:20029-36 (2003) doi:10.1074/jbc.M300818200
